MRPS14 (mitochondrial ribosomal protein S14)
Signalling relations curated in SPIKE. Organism: Homo sapiens.

- Interacts with: DDX56 (IP) [PMID 17353931]; DDX21 (IP) [PMID 17353931]; PINX1 (IP) [PMID 17353931]; IKBKE (Y2H) [PMID 17145710, 17353931]